# 3-phytase
EC 3.1.3.8
Class: Hydrolases > Acting on ester bonds > Phosphoric-monoester hydrolases
Systematic name: myo-inositol-hexakisphosphate 3-phosphohydrolase
Also called: 1-phytase; phytase; phytate 1-phosphatase; phytate 6-phosphatase

## Reaction
myo-inositol hexakisphosphate + H2O = 1D-myo-inositol 1,2,4,5,6-pentakisphosphate + phosphate

## Reactions in KEGG
Phytic acid + H2O <=> D-myo-Inositol 1,2,4,5,6-pentakisphosphate + Orthophosphate (R03371)

## Substrates
myo-inositol hexakisphosphate; H2O

## Products
1D-myo-inositol 1,2,4,5,6-pentakisphosphate; phosphate

## Pathways
Inositol phosphate metabolism (map00562)
Metabolic pathways (map01100)

## Orthologs
3-phytase (K01083)

## History
EC 3.1.3.8 created 1961, modified 1976, modified 2002

## References
Cosgrove DJ. Ion-exchange chromatography of inositol polyphosphates. Ann N Y Acad Sci 165:677-86 (1969) PMID:4310381
Johnson LF and Tate ME. The structure of myo-inositol pentaphosphates. Ann N Y Acad Sci 165:526-32 (1969) PMID:4310376
Irving GC and Cosgrove DJ. Inositol phosphate phosphatases of microbiological origin: the inositol pentaphosphate products of Aspergillus ficuum phytases. J Bacteriol 112:434-8 (1972) PMID:4342816
Cosgrove DJ. In: Inositol Phosphates: Their Chemistry, Biochemistry, and Physiology. Amsterdam: Elsevier; 1980.
